S100A1 (S100 calcium binding protein A1)
Signalling relations curated in SPIKE. Organism: Homo sapiens.

- Interacts with: ANXA6 (IP) [PMID 16189514]; S100A3 (Y2H) [PMID 15171681]; S100A4 (IP) [PMID 16189514]; S100A1 (Y2H) [PMID 10913138, 16189514]; S100A1 (Y2H) [PMID 10913138, 16189514]; GFAP (IP) [PMID 16189514]; S100B (IP) [PMID 16189514]; S100P (IP) [PMID 16189514]; NIF3L1 (IP) [PMID 16189514, 16713569]; CACYBP (IP) [PMID 16189514]; PLN (IP) [PMID 16189514]; ATP2A2 (IP) [PMID 16189514]; GJA1 (IP) [PMID 16189514]; PGM1 (IP) [PMID 16189514]